# SRSF protein kinase 1
Class: enzyme
Family: SRPK family
Genes: human SRPK1; mouse Srpk1; rat Srpk1

Ligands:
- compound 13 [PMID: 15925511] (inhibitor, inhibition; pIC50 7.4; human; PMID 15925511)